Selected agents targeting the Fyn/CD133/PI3K/Akt/mTOR pathway
CD133-Dependent Activation of Phosphoinositide 3-Kinase /AKT/Mammalian Target of Rapamycin Signaling in Melanoma Progression and Drug Resistance. Naji Kharouf, et al. Cells. 2024 Feb;13(3). PMC10854812, F10

Selected agents targeting the Fyn/CD133/PI3K/Akt/mTOR pathway. Fyn, PI3KAKT, mTORC1, and mTORC1/mTORC2 inhibitors

Text mining of the figure suggests these Homo sapiens genes: MTOR, FYN, PTEN, TSC2, RHEB
